# TMEM253
Organism: Homo sapiens
Identifier: P0C7T8
Protein name: Transmembrane protein 253

Regulation collected from pathway and interaction resources:
- AR (Androgen receptor) regulates transcription of TMEM253 [HTRIdb; PMID 20610535]

Intercellular roles and location: transmembrane